Lipoprotein NlpE (nlpE, b0192, UniProt P40710)

Organism: Escherichia coli K-12 MG1655
General function: regulation of cell-substrate adhesion
Specific function: Involved in copper homeostasis. Could be involved in both copper efflux and the delivery of copper to copper-dependent enzymes. When overproduced induces degP through the activation of the two-component system CpxA/CpxR.

Pathways:
Cationic antimicrobial peptide (CAMP) resistance (eco01503)

Gene Ontology:
Function: cell outer membrane; regulation of cell-substrate adhesion